Hepoxilin A3
KEGG compound C14808
Also called: (5Z,9E,14Z)-(11S,12S)-11,12-Epoxy-8-hydroxyeicosa-5,9,14-trienoic acid; (5Z,9E,14Z)-(11S,12S)-11,12-Epoxy-8-hydroxyicosa-5,9,14-trienoic acid

Properties
Formula: C20H32O4
Exact mass: 336.2301
Mol weight: 336.46

Reactions
Hepoxilin A3 + H2O <=> Trioxilin A3 (R07036, EC 3.3.2.7)
12(S)-HPETE <=> Hepoxilin A3 (R07039, EC 5.4.4.7)

Pathways
Arachidonic acid metabolism (map00590)
Metabolic pathways (map01100)

Classification
Lipids > FA  Fatty acyls > FA03 Eicosanoids > FA0309 Hepoxilins

Cross-references
PubChem: 17395806
ChEBI: 36190
LIPIDMAPS: LMFA03090005
J-GLOBAL: J640.451K
